Caption: The glycerol synthesis pathway in S. cerevisiae. The highlighted area indicates the metabolites and enzymes considered in the kinetic model.
Paper: Metabolic Control Analysis of Glycerol Synthesis in Saccharomyces cerevisiae. Garth R. Cronwright, et al. Appl Environ Microbiol. 2002 Sep;68(9):4448-4456. PMC124078, F1
Pathway figure: The glycerol synthesis pathway in S
